Organism: Clostridia-1
Source: RegPrecise 3
Regulator type: Transcription factor
Regulation mode: repressor
Genomes: Clostridium beijerincki NCIMB 8052 (3 genes); Clostridium perfringens ATCC 13124 (4 genes); Clostridium novyi NT (8 genes); Clostridium butyricum 5521 (3 genes)
Most common sites: TTAAGGTAACGATACCGAAC, AACTGGTATCGTTACCGAAA, TACCAGTAACGTTTCCAAAA, GAACGGTACCGTTACCGAAT

Regulated gene orthologs, most conserved first:
- malR1 (Maltose/maltodextrin utilization transcriptional regulator MalR1, LacI family): 4 of 4 genomes (Cbei_0863, CPF_2649, NT01CX_0963, CBY_3499)
- malQ (4-alpha-glucanotransferase (amylomaltase) (EC 2.4.1.25)): 4 of 4 genomes (Cbei_0864, CPF_2647, NT01CX_0969, CBY_3498)
- glgP (Maltodextrin phosphorylase (EC 2.4.1.1)): 4 of 4 genomes (Cbei_0865, CPF_2646, NT01CX_0970, CBY_3497)
- malZ (Alpha-glucosidase (EC 3.2.1.20)): 2 of 4 genomes (CPF_2648, NT01CX_0968)
- malK (Maltose/maltodextrin transporter, ATP-binding protein): 1 of 4 genomes (NT01CX_0964)
- malE (Maltose/maltodextrin ABC transporter, substrate-binding protein): 1 of 4 genomes (NT01CX_0965)
- malF (Maltose/maltodextrin ABC transporter, permease protein 2): 1 of 4 genomes (NT01CX_0966)
- malG (Maltose/maltodextrin ABC transporter, permease protein 1): 1 of 4 genomes (NT01CX_0967)

Regulog: MalR1 - Clostridia-1
Biological process: Maltose utilization; Maltodextrin utilization
Effector: Maltose
Regulator family: LacI
